CYP Enzyme System and Catalytic Core in Plant Secondary Metabolism
Cytochrome P450 gene family: cross-pathway functional conservation, novel catalytic reactions, and synthetic biology-driven applications in plant secondary metabolism. Lang Chen, et al. Front Plant Sci. 2026 Feb 20;17(NA). PMC12963337, F2

CYP Enzyme System and Catalytic Core in Plant Secondary Metabolism. (A) CYP enzymes interact with CPR, using NAD(P)H to drive substrate oxidation. (B) The pentose phosphate pathway and ATP hydrolysis provide energy for CYP reactions
